Pathway: L-methionine biosynthesis via salvage pathway
Organism: Shewanella baltica (strain OS223)

Class: Amino-acid biosynthesis

Sub-pathway: S-methyl-5-thio-alpha-D-ribose 1-phosphate from S-methyl-5'-thioadenosine (hydrolase route)
Step 1 of 2: 5'-methylthioadenosine/S-adenosylhomocysteine nucleosidase, gene mtnN (Sbal223_3137), UniProt B8EBS7, EC 3.2.2.9
  S-adenosyl-L-homocysteine + H2O = S-(5-deoxy-D-ribos-5-yl)-L-homocysteine + adenine [RHEA:17805]
  S-methyl-5'-thioadenosine + H2O = 5-(methylsulfanyl)-D-ribose + adenine [RHEA:13617]
  5'-deoxyadenosine + H2O => 5-deoxy-D-ribose + adenine [RHEA:29859]
  Evidence for the pathway: by sequence model

Sub-pathway: L-methionine from S-methyl-5-thio-alpha-D-ribose 1-phosphate
Step 3 of 6: Enolase-phosphatase E1, gene mtnC (Sbal223_0088), UniProt B8E3J4, EC 3.1.3.77
  5-methylsulfanyl-2,3-dioxopentyl phosphate + H2O = 1,2-dihydroxy-5-(methylsulfanyl)pent-1-en-3-one + phosphate [RHEA:21700]
  Cofactors: Mg(2+)
  Evidence for the pathway: by sequence model
Step 4 of 6: Enolase-phosphatase E1, gene mtnC (Sbal223_0088), UniProt B8E3J4, EC 3.1.3.77
  5-methylsulfanyl-2,3-dioxopentyl phosphate + H2O = 1,2-dihydroxy-5-(methylsulfanyl)pent-1-en-3-one + phosphate [RHEA:21700]
  Cofactors: Mg(2+)
  Function: Bifunctional enzyme that catalyzes the enolization of 2,3-diketo-5-methylthiopentyl-1-phosphate (DK-MTP-1-P) into the intermediate 2-hydroxy-3-keto-5-methylthiopentenyl-1-phosphate (HK-MTPenyl-1-P), which is then dephosphorylated to form the acireductone 1,2-dihydroxy-3-keto-5-methylthiopentene (DHK-MTPene).
  Evidence for the pathway: by sequence model
